# References for The Putative Trichomonas Porin-2 (T-Porin-2) Family (TC 1.B.91)

Rada, P., P. Doležal, P.L. Jedelský, D. Bursac, A.J. Perry, M. Šedinová, K. Smíšková, M. Novotný, N.C. Beltrán, I. Hrdý, T. Lithgow, and J. Tachezy. (2011). The core components of organelle biogenesis and membrane transport in the hydrogenosomes of Trichomonas vaginalis. PLoS One 6: e24428.